PIP5K1B (Homo sapiens): relations recorded in HumanCyc
The pairs below are inferred automatically from reactions and complexes. Any citations are for those, not for the pair itself.

PIP5K1B catalyses a step that follows the step catalysed by TPTE2 [PMID 9535851].